O1a-O2a:*-C1b:C1d-C1d
KEGG reaction class RC03241 (atom-type changes at the reaction centre, the different atoms and the matched atoms)

## Substrate-product pairs
- Terpendole I / Terpendole J
- Lolitriol / Lolitrem E

## Reactions
- Terpendole I + Dimethylallyl diphosphate <=> Terpendole J + Diphosphate (R10380)
- Lolitriol + Dimethylallyl diphosphate <=> Lolitrem E + Diphosphate (R10370)

## Pathways
- Indole diterpene alkaloid biosynthesis (rn00403)
- Biosynthesis of secondary metabolites (rn01110)

## Orthologs
- dimethylallyldiphosphate transferase [EC:2.5.1.-] (K18396)
